SPMAP2 (Theg homolog (mouse))
Signalling relations curated in SPIKE. Organism: Homo sapiens.

Interacts with: MDFI (IP) [PMID 16189514, 16713569]